A compound

Properties
- Formula: C7H6O4
- Exact mass: 154.0266
- Mol weight: 154.12

Reactions
- this compound <=> Catechol + CO2 (R00821, EC 4.1.1.46)
- Anthranilate + Oxygen + NADPH + H+ <=> this compound + Ammonia + NADP+ (R00980, EC 1.14.13.35)
- ATP + this compound <=> Diphosphate + (2,3-Dihydroxybenzoyl)adenylate (R01504, EC 6.2.1.71)
- (2S,3S)-2,3-Dihydro-2,3-dihydroxybenzoate + NAD+ <=> this compound + NADH + H+ (R01505, EC 1.3.1.28)
- this compound + Oxygen <=> 2-Carboxy-cis,cis-muconate (R01506, EC 1.13.11.28)
- this compound + Oxygen <=> 3-Carboxy-2-hydroxymuconate semialdehyde (R01507, EC 1.13.11.14)
- 3-Hydroxybenzoate + Reduced acceptor + Oxygen <=> this compound + Acceptor + H2O (R01508, EC 1.14.99.23)
- 6 ATP + 3 this compound + 3 L-Serine <=> Enterochelin + 6 AMP + 6 Diphosphate (R07644, EC 6.3.2.14)
- ATP + this compound + Aryl-carrier protein <=> AMP + Diphosphate + 2,3-Dihydroxybenzoyl-[aryl-carrier protein] (R12777, EC 6.2.1.71)

Pathways
- Benzoate degradation (map00362)
- Aminobenzoate degradation (map00627)
- Biosynthesis of siderophore group nonribosomal peptides (map01053)
- Biosynthesis of phenylpropanoids (map01061)
- Biosynthesis of secondary metabolites (map01110)
- Microbial metabolism in diverse environments (map01120)

The compound described above: 2,3-Dihydroxybenzoate
KEGG compound C00196
Also called: 2,3-Dihydroxybenzoic acid

Cross-references
- CAS: 303-38-8
- PubChem: 3496
- ChEBI: 18026 36654
- KNApSAcK: C00002669
- PDB-CCD: DBH[PDBj]
- J-GLOBAL: J79.590I
